Cyclin-dependent kinase inhibitor FAR1 (FAR1, YJL157C, UniProt P21268); also called CKI FAR1, Factor arrest protein

Organism: Saccharomyces cerevisiae S288C
General function: pheromone-dependent signal transduction involved in conjugation with cellular fusion
Specific function: Inhibitor of the cyclin-dependent kinase CDC28. Necessary for cell cycle arrest. Involved in pheromone response. Contributes to mating efficiency. Required for oriented polarization of yeast cells in response to mating pheromones.

Pathways:
Stress-activated signalling pathways: pheromone stress test 1 (PW012843)

Gene Ontology:
Function: zinc ion binding; pheromone-dependent signal transduction involved in conjugation with cellular fusion; nucleus; cytoplasm; cell division; mating projection tip; membrane; cyclin-dependent protein serine/threonine kinase inhibitor activity; maintenance of protein location in nucleus; mitotic cell cycle arrest in response to pheromone